Pathway figure: Catabolism and salvage pathway of purine nucleotides and physiologic roles of uric acid.AMP, GMP, IMP and XMP are the monophosphate nucleotides of adenine, guanine, hypoxanthine and xanthine, respectively
Paper: Xanthine oxidoreductase: One enzyme for multiple physiological tasks. Massimo Bortolotti, et al. Redox Biol. 2021 May;41:101882. PMC7879036, Fig. 2
Candidate Homo sapiens genes, from OCR of the figure and alias matching: NT5C2, EMP2, BRAP, MFAP1, XDH, CD36

Caption: Catabolism and salvage pathway of purine nucleotides and physiologic roles of uric acid.AMP, GMP, IMP and XMP are the monophosphate nucleotides of adenine, guanine, hypoxanthine and xanthine, respectively. The purine salvage pathways are indicated with red arrows. The reactions catalyzed by xanthine oxidoreductase (XOR) are indicated with yellow arrows and the boxes corresponding to irreversible products are colored in green []. The physiologic functions of uric acid are reported: 1. Uric acid supports blood pressure, even in the absence of an adequate dietary intake of salt, counteracting the nitric oxide-induced vasodilation, increasing cyclooxygenase-2 expression and activating the renin-angiotensin system []. 2. Uric acid is a free radical scavenger that takes part in the non-enzymatic defense system against oxidative stress in biological fluids. The antioxidant activity of uric acid plays an essential function in preventing cancer, cardiovascular diseases [] and other pathological conditions []. Indeed, a correlation has been proposed in different species between levels of uricemia and their life expectancy []. 3. During tissue injury, intracellular uric acid is released from dead cells, stimulating macrophages and inducing the inflammatory response by acting as a damage-associated molecular pattern (DAMP) []. 4. Uric acid promotes fat accumulation, which can help to overcome periods of starvation, as well as hepatic gluconeogenesis, thus elevating blood sugar [,].
